Organism: Homo sapiens
Assembly: Hetero 28-mer

Components:
1. PSMB1 (Proteasome subunit beta type-1, UniProt P20618), 2 copies
2. PSMA1 (Proteasome subunit alpha type-1, UniProt P25786), 2 copies
3. PSMA2 (Proteasome subunit alpha type-2, UniProt P25787), 2 copies
4. PSMA3 (Proteasome subunit alpha type-3, UniProt P25788), 2 copies
5. PSMA4 (Proteasome subunit alpha type-4, UniProt P25789), 2 copies
6. PSMA5 (Proteasome subunit alpha type-5, UniProt P28066), 2 copies
7. PSMB4 (Proteasome subunit beta type-4, UniProt P28070), 2 copies
8. PSMB6 (Proteasome subunit beta type-6, UniProt P28072), 2 copies
9. PSMB5 (Proteasome subunit beta type-5, UniProt P28074), 2 copies
10. PSMB3 (Proteasome subunit beta type-3, UniProt P49720), 2 copies
11. PSMB2 (Proteasome subunit beta type-2, UniProt P49721), 2 copies
12. PSMA6 (Proteasome subunit alpha type-6, UniProt P60900), 2 copies
13. PSMA8 (Proteasome subunit alpha-type 8, UniProt Q8TAA3), 2 copies
14. PSMB7 (Proteasome subunit beta type-7, UniProt Q99436), 2 copies

EC: 3.4.25.1
Evidence: biological system reconstruction evidence based on inference from background scientific knowledge used in manual assertion (ECO:0005547)
References: PMID 35377789, PMID 31402338, PMID 31380390, PMID 23706739

Complex: 20S spermatoproteasome complex
Complex Portal accession: CPX-9021
Also called: s20S proteasome complex; Testes-specific Proteasome

Multi-enzyme complex that functions as the primary degradation machinery for the selective turnover of surplus or damaged proteins within the cell. Specifically found in the testis, spermatoproteasomes (s20S) are comprised of the constitutive 20S Proteasome subunits (alpha 1-3 and 5-6 and beta 1-7), as well as a novel alpha-4s subunit (Q8TAA3) in lieu of the alpha-4 subunit (O14818). The s20S associates with proteasomal activators to form large (19S-s20S-PA200, hybrid) and small s20S-PA200 (single-capped), PA200-s20S-PA200 (double-capped) spermatoproteasomal complexes. Mammalian s20S are known to degrade acetylated histones through association with PA200 (Q14997) and play a role in DNA damage repair in spermatocytes and the maturation of spermatids. Promotes acetylation-dependent degradation of histones through PA200's BRDL (bromodomain like) region, thereby participating actively in the exchange of histones during spermatogenesis. Essential for the degradation of meiotic proteins RAD51 and RPA1 at late prophase I and the progression of meiosis I during spermatogenesis. Localizes to the synaptonemal complex, a 'zipper-like' structure that holds homologous chromosome pairs in synapsis during meiotic prophase I. Loss of PA200 in mouse models revealed defects in spermatogenesis in meiotic spermatocytes as well as during postmeiotic haploid spermatids maturation, with a marked reduction in male fertility.

Properties: 700-kDa complex composed of 28 subunits, arranged in four stacked heptameric rings. The hollow cylindrical structure's catalytic active sites are encapsulated within its inner chamber ensuring that only proteins without tightly folded 3D structures pass through the narrow aqueous pore to enter the inner chamber for degradation. The outer two rings of the eukaryotic 20S proteasome are identical and comprised of seven distinct alpha subunits of which alpha-2 (PSMA2, P25787), alpha-3 (PSMA4, P25789) and alpha-4 (PSMA7, O14818) act as the gate at the centre of the ring that determines the rate of substrate entry and exit to and from the proteolytic core, as well as the mean length of the peptide products. The s20S is a proteasome subtype in which the standard alpha-4 subunit (PSMA7, O14818) is replaced by alpha-4s (PSMA8, Q8TAA3) that is expressed exclusively in gamete cells. The replacement of alpha-4 with alpha-4s results in more dynamic movements of regions of the s20S compared to the constitutive 20S, and is thought to potentially create a different binding interface. The inner two rings, also identical are comprised of seven distinct beta subunits. The alpha subunits are pseudoenzymes homologous to the beta subunits and are assembled with their N-termini adjacent to the beta subunits. The alpha subunits are structural while the beta are catalytic. Three of the seven beta rings are responsible for the proteasome's proteolytic activities, with the beta-1 subunit (P28072) displaying caspase-like activity, the beta-2 (Q99436) trypsin-like activity and the beta-5 (P28074) chymotrypsin-like activity.

Gene Ontology: flagellated sperm motility (GO:0030317); threonine-type endopeptidase activity (GO:0004298); spermatoproteasome complex (GO:1990111); spermatogenesis (GO:0007283); meiotic cell cycle (GO:0051321); proteasomal protein catabolic process (GO:0010498)